A KEGG ortholog group

[Functional classification]
* KEGG Orthology (KO) > Not Included in Pathway or Brite > Unclassified: signaling and cellular processes > Signaling proteins

Name of this ortholog: epididymal secretory protein E3
KEGG ortholog K25526
Symbol: EDDM3

[Genes in model organisms]
* Homo sapiens (human): EDDM3A, EDDM3B
* Mus musculus (house mouse): Eddm3b
* Rattus norvegicus (rat): Eddm3a, Eddm3b

[References]
* Kirchhoff C et al. Major human epididymis-specific gene product, HE3, is the first representative of a novel gene family. Mol Reprod Dev 37:130-7 (1994) PMID:7514008
